thiosulfate sulfurtransferase (prokaryotic) (EC 2.8.1.1): catalytic mechanism

Thiosulfate sulfurtransferase (rhodanese) is an ubiquitous enzyme that in vitro catalyses the transfer of a sulfur atom from suitable donors to nucleophilic acceptors by way of a double displacement mechanism. During the catalytic process the enzyme cycles between a sulfur-free and a persulfide-containing form, via formation of a persulfide linkage to a catalytic Cys residue.
Reference protein: Thiosulfate sulfurtransferase, rhdA (P52197) of Azotobacter vinelandii
Reaction: hydrogen cyanide (CHEBI:18407) + trioxidosulfanidosulfate(1-) (CHEBI:33542) => 2 hydron (CHEBI:15378) + sulfite (CHEBI:17359) + thiocyanate (CHEBI:18022)

Catalytic residues:
- Gln231 (Gln231 in PDB 1e0c chain A, CATH 3.40.250.10), main-N: electrostatic stabiliser
- Thr232 (Thr232 in PDB 1e0c chain A, CATH 3.40.250.10), main-N: electrostatic stabiliser
- His233 (His233 in PDB 1e0c chain A, CATH 3.40.250.10), main-N: electrostatic stabiliser
- Cys230 (Cys230 in PDB 1e0c chain A, CATH 3.40.250.10), Css: covalent catalysis
- His234 (His234 in PDB 1e0c chain A, CATH 3.40.250.10): electrostatic stabiliser
- Arg235 (Arg235 in PDB 1e0c chain A, CATH 3.40.250.10): electrostatic stabiliser
- Ser236 (Ser236 in PDB 1e0c chain A, CATH 3.40.250.10), main-N: electrostatic stabiliser

Mechanism proposal 1 (rating 3 of 3): Cys230, held in its thiolate form by the positively charged electrostatic field of the active site, attacks the thiosulfate substrate in a nucleophilic substitution reaction. The resulting persulfate bond is well stabilised by the active site eletrostatic field. Cyanate then binds and attacks the sulfonates cysteine residue (in a double displacement mechanism), resulting in the thiocyanate substrate and the regeneration of Cys230.
Step 1. 
References: Active site structural features for chemically modified forms of rhodanese. (PMID:8702871); The crystal structure of a sulfurtransferase from Azotobacter vinelandii highlights the evolutionary relationship between the rhodanese and phosphatase enzyme families (PMID:10788330); doi:10.1016/s0014-5793(00)01477-0; Involvement of the Azotobacter vinelandii Rhodanese-Like Protein RhdA in the Glutathione Regeneration Pathway (PMID:23049775)
